EC 3.5.1.24: choloylglycine hydrolase

Reaction catalysed:
- glycocholate + H2O = cholate + glycine
Other names: bile salt hydrolase; glycocholase
Comments:
- Also acts on the 3alpha,12alpha-dihydroxy-derivative, and on choloyl-taurine.
Class: Hydrolases (EC 3.-.-.-) > Acting on carbon-nitrogen bonds, other than peptide bonds (EC 3.5.-.-) > In linear amides (EC 3.5.1.-)
Rhea reactions: glycocholate + H2O = cholate + glycine (RHEA:19353)
Pathways recorded on its proteins:
- Lipid metabolism; bile acid biosynthesis (7)

Swiss-Prot proteins (7 in 7 organisms):
- Bifidobacterium animalis subsp. lactis (strain AD011): bsh (B8DUI5)
- Bifidobacterium longum: bsh (Q9KK62)
- Bifidobacterium longum subsp. longum (strain ATCC 15707 / DSM 20219 / JCM 1217 / NCTC 11818 / E194b): bsh (P0DXD2)
- Clostridium perfringens (strain 13 / Type A): cbh (P54965)
- Lactiplantibacillus plantarum (strain ATCC BAA-793 / NCIMB 8826 / WCFS1) (Lactobacillus plantarum): cbh (Q06115)
- Lactobacillus acidophilus: bsh (A5HKP3)
- Lactobacillus gasseri (strain ATCC 33323 / DSM 20243 / BCRC 14619 / CIP 102991 / JCM 1131 / KCTC 3163 / NCIMB 11718 / NCTC 13722 / AM63): bsh (A0A805Z5R7)
